PKP2: innate immunity interactions
Curated in InnateDB. Organism: Homo sapiens.

PKP2 physically interacts with Zeb2 (physical interaction; PKP2 dna). chromatin immunoprecipitation assays, epithelial cell, colorectal adenocarcinoma cell line, PMID 16314317